Reaction: Acetyl-CoA + Kanamycin A <-> Coenzyme A + N6'-Acetylkanamycin A (SABIO-RK)
MetaNetX Reaction: MNXR130322

Enterococcus faecalis: Acyltransferases (EC 2.3.1).
  Acetyl-CoA + Kanamycin A => N6'-Acetylkanamycin A + Coenzyme A; rate law Michaelis-Menten; recombinant; pH 7, 37 °C; concentration(Acetyl-CoA) 0.0003 M, kcat 1.7 ± 0.2 s^-1, kcat/Km(Kanamycin A) 5.6e+04 M^-1 s^-1, Km(Kanamycin A) 3.1e-05 ± 3e-06 M
  Kanamycin A + Acetyl-CoA => N6'-Acetylkanamycin A + Coenzyme A; rate law Michaelis-Menten; recombinant; pH 7, 37 °C; concentration(Kanamycin A) 0.0003 M, kcat 1.2 ± 0.3 s^-1, Km(Acetyl-CoA) 3.8e-05 ± 5e-06 M, kcat/Km(Acetyl-CoA) 3.1e+04 M^-1 s^-1
  Kanamycin A + Acetyl-CoA => N6'-Acetylkanamycin A + Coenzyme A; rate law Michaelis-Menten; recombinant; pH 7, 37 °C; Km(Acetyl-CoA) 7.2e-06 ± 1.4e-06 M, kcat 0.24 ± 0.04 s^-1, concentration(Kanamycin A) 0.0001 M, kcat/Km(Acetyl-CoA) 3.4e+04 M^-1 s^-1
  Acetyl-CoA + Kanamycin A => N6'-Acetylkanamycin A + Coenzyme A; rate law Michaelis-Menten; recombinant; pH 7, 37 °C; kcat 0.69 ± 0.02 s^-1, kcat/Km(Kanamycin A) 6.3e+04 M^-1 s^-1, Km(Kanamycin A) 1.1e-05 ± 1e-06 M, concentration(Acetyl-CoA) 0.0001 M
  Kanamycin A + Acetyl-CoA => Coenzyme A + N6'-Acetylkanamycin A; rate law Michaelis-Menten; recombinant; pH 7, 37 °C; concentration(Acetyl-CoA) 0.0003 M, kcat 0.15 ± 0.01 s^-1, Km(Kanamycin A) 0.000233 ± 4.5e-05 M, kcat/Km(Kanamycin A) 650 M^-1 s^-1
  Acetyl-CoA + Kanamycin A => Coenzyme A + N6'-Acetylkanamycin A; rate law Michaelis-Menten; recombinant; pH 7, 37 °C; Km(Acetyl-CoA) 0.000247 ± 5.2e-05 M, kcat 0.19 ± 0.02 s^-1, concentration(Kanamycin A) 0.0003 M, kcat/Km(Acetyl-CoA) 760 M^-1 s^-1
  Kanamycin A + Acetyl-CoA => Coenzyme A + N6'-Acetylkanamycin A; rate law Michaelis-Menten; recombinant; pH 7, 37 °C; concentration(Acetyl-CoA) 0.0003 M, kcat/Km(Kanamycin A) 2600 M^-1 s^-1, kcat 0.38 ± 0.05 s^-1, Km(Kanamycin A) 0.000146 ± 1.6e-05 M
  Kanamycin A + Acetyl-CoA => Coenzyme A + N6'-Acetylkanamycin A; rate law Michaelis-Menten; recombinant; pH 7, 37 °C; kcat/Km(Acetyl-CoA) 4600 M^-1 s^-1, Km(Acetyl-CoA) 7.44e-05 ± 1.83e-05 M, kcat 0.34 ± 0.04 s^-1, concentration(Kanamycin A) 0.0003 M
Enterococcus faecalis: Acyltransferases (EC 2.3.1), aacA-aphD (P0A0C2). Source: Prodigious substrate specificity of AAC(6')-APH(2''), an aminoglycoside antibiotic resistance determinant in enterococci and staphylococci (PMID 10021417).
  Acetyl-CoA + Kanamycin A => N6'-Acetylkanamycin A + Coenzyme A; rate law Substrate inhibition; recombinant; pH 7; concentration(Acetyl-CoA) 0.0001 M, Ki(Kanamycin A) 5.02e-05 ± 2.23e-05 M, Km(Kanamycin A) 1.4e-06 ± 5e-07 M, kcat 0.31 ± 0.05 s^-1, concentration(unknown compound) 0.0008 mg/ml, kcat/Km(Kanamycin A) 2.21e+05 M^-1 s^-1
  Acetyl-CoA + Kanamycin A => Coenzyme A + N6'-Acetylkanamycin A; rate law Michaelis-Menten; recombinant; pH 7; concentration(Kanamycin A) 0.0001 M, kcat 0.73 ± 0.04 s^-1, concentration(unknown compound) 0.0008 mg/ml, kcat/Km(Acetyl-CoA) 1.24e+05 M^-1 s^-1, Km(Acetyl-CoA) 5.9e-06 ± 1.4e-06 M